MNXR147783: lysoplasmalogenase

Reaction: 1-(1-Alkenyl)-sn-glycero-3-phosphocholine (MNXM1107887) + H2O (WATER) = sn-glycerol 3-phosphocholine (MNXM1369256) + an aldehyde (MNXM277)
Not balanced or not checked.
Compounds:
- 1-(1-Alkenyl)-sn-glycero-3-phosphocholine (MNXM1107887; sabiorkM:7368), C10H22NO6P*, charge 1, SMILES [*]C=COCC(O)COP(=O)(O)OCC[N+](C)(C)C
- H2O (WATER; mnx:WATER), H2O, charge 0, SMILES [H]O[H]
- sn-glycerol 3-phosphocholine (MNXM1369256; chebi:16870), C8H20NO6P, charge 0, SMILES C[N+](C)(C)CCOP(=O)([O-])OC[C@H](O)CO
- an aldehyde (MNXM277; chebi:17478), CHO*, charge 0, SMILES [*]C=O
EC numbers: 3.3.2.2 (lysoplasmalogenase)

The same reaction in each source database:
- SABIO-RK 2628: H2O + 1-(1-Alkenyl)-sn-glycero-3-phosphocholine = Aldehyde + sn-Glycero-3-phosphocholine
